Regulation by IL17 and REG3A of keratinocyte proliferation after skin injury (Human)
GO-CAM causal activity model. Organism: Homo sapiens.

Activities:
1. cytokine activity, enabled by IL17A [direct assay: PMID 22727489]
   occurs in: extracellular region [PMID 22727489]
   part of: response to wounding [PMID 22727489]
   is causally upstream of, positive effect (+) step 2 (REG3A hormone activity) [direct assay: PMID 22727489]
2. hormone activity, enabled by REG3A [direct assay: PMID 22727489]
   input: EXTL3 [PMID 22727489]
   occurs in: extracellular region (part of keratinocyte) [PMID 22727489]
   part of: positive regulation of keratinocyte proliferation (part of response to wounding) [PMID 22727489]
   directly positively regulates (+) step 3 (EXTL3 protein-hormone receptor activity) [direct assay: PMID 22727489]
3. protein-hormone receptor activity, enabled by EXTL3 [direct assay: PMID 22727489]
   occurs in: plasma membrane (part of keratinocyte) [PMID 19158046]
   part of: positive regulation of phosphatidylinositol 3-kinase/protein kinase B signal transduction (part of positive regulation of keratinocyte proliferation) [PMID 22727489]

Gene products: EXTL3, IL17A, REG3A